Proposed model of body size regulation by the DBL-1 pathway and dpy body size–associated genes in C
Genetic interactions between the DBL-1/BMP-like pathway and dpy body size–associated genes in Caenorhabditis elegans. Mohammed Farhan Lakdawala, et al. Mol Biol Cell. 2019 Dec 15;30(26):3151-3160. PMC6938244, F3

Proposed model of body size regulation by the DBL-1 pathway and dpy body size–associated genes in C. elegans. Within the sending cell, DBL-1 may be modified by DPY-19/C-mannosyltransferase and transported by the AP2 complex, which includes the DPY-23/AP2 mu subunit. Signaling through the receptor complex may also be controlled by DPY-23. DBL-1 signaling directly controls the expression of cuticle components, which affects body size (arrow 1). DPY-11/disulfide oxidoreductase may process DBL-1-regulated cuticle components before secretion. DBL-1–regulated gene expression, in part through BLMP-1, may modulate signaling within the receiving cell (arrow 2) or between the sending and receiving cells (arrow 3), or may feed back on the sending cell (arrow 4). Cues from the receiving cell or cuticle may be received (indirectly) by the sending cell and affect DBL-1 expression or secretion (arrow 5) or affect signaling downstream of DBL-1 secretion (starred arrowhead in arrow 5 and starred DPY collagens). Other cell-signaling pathways act independent of DBL-1 to control body size (arrow 6). Dashed lines represent potential indirect regulation. dpy gene products that had no effect on DBL-1 signaling are not included in this model.

Automatic matches of the figure's words to Caenorhabditis elegans gene names (unchecked): dpy-19, dbl-1, dpy-23, daf-4, sma-6, sma-3, sma-4, sma-2, blmp-1, dpy-11, dpy-6, dpy-4, dpy-3, dpy-5, dpy-13, dpy-10, dpy-17, dpy-14
